Formylpeptide receptors
Organism: Homo sapiens
Source: GPCRdb, subfamily

Members (3):
1. FPR1, FPR2, FPR3